YfmP regulon
Paenibacillus sp. JDR-2, RegPrecise 3

Biological process: Metal efflux
Regulator family: MerR
Regulator locus tag: Pjdr2_6009
Regulog: YfmP - Bacillales
Regulator type: Transcription factor
Regulation mode: repressor
Size: 3 genes in 2 operons
Method: comparative genomics reconstruction; positions are relative to the first gene's start codon

Regulated operons:
- yfmO. Site: AAGTTAACGTTGACGTAAAGAT at -107 (score 6.5). Genes: yfmO (Pjdr2_1878): Metal efflux transporter, MFS_1 family.
- yfmP-yfmO. Site: AAGTTAACGTTGACGTTAACAT at -69 (score 6.5). Genes: yfmP (Pjdr2_6009): transcriptional regulator of metal efflux transporter expression, MerR family; yfmO (Pjdr2_6008): Metal efflux transporter, MFS_1 family.
